superpathway of pyrimidine deoxyribonucleoside salvage

Organisms with evidence: Bacillus anthracis, Bacillus subtilis, Homo sapiens, Methanocaldococcus jannaschii, Mycobacterium tuberculosis, Arabidopsis thaliana
Source: PlantCyc 17.0

Identifier: PWY-7200
Pathway class: Pyrimidine Nucleotide Salvage
Sub-pathways: pyrimidine deoxyribonucleosides salvage; pyrimidine deoxyribonucleotide phosphorylation
Linked pathways: thymidine -> transport; 2'-deoxycytidine -> transport
Expected taxonomic range: Eukaryota; Bacteria; Archaea
References: PMID 1244448, 19563437, 21828290, 3048401, 402352, 7494863, 22897443

Summary:
General Background Deoxyribonucleotides are synthesised de novo at the diphosphate level through reduction of the 2’-hydroxyl group of the corresponding ribonucleotides (see pyrimidine deoxyribonucleotides de novo biosynthesis I). This reduction is mediated by the key enzyme ribonucleoside-diphosphate reductase. The de novo synthesis of ribonucleotides is very expensive, and organisms have adapted to salvage potential precursors from their environment. Since nucleotides can not be imported into the cell due to the negative charge of the phosphate groups, salvage is limited to free bases and nucleosides. Salvage is very important for many types of organisms and cells. It has been shown that in quiescent or terminally differentiated mammalian cells, resting in the G0 phase, ribonucleotide reductase is not produced due to a block during transcription and the cells rely on salvage for deoxyribonucleotides for DNA repair [PMID 3044582, 1696835]. Similarly, the salvage pathway is the sole provider of deoxyribonucleotides to be used in DNA repair or mitochondrial DNA replication in G1 cells. Studies with the plant Arabidopsis thaliana showed that uracil salvage is necessary for early development [PMID 19563437] and that uridine salvage plays a crucial role in photoassimilate allocation and partioning [PMID 21828290]. The deoxyribonucleosides enter through the cell membrane by facilitated diffusion via a low affinity, high capacity, non-concentrative nucleoside carrier protein with a wide specificity, possessed by almost all animal cells [PMID 3048401]. The next step in the salvage pathway is the phosphorylation of the nucleosides to monophosphates. Once phosphorylation occurs, the nucleotides are trapped intracellularly due to their negative charge. About This Pathway Deoxyribonucleoside kinases salvage deoxyribonucleosides by phosphorylating them at the 5' position. The key enzymes in the salvage of pyrimidine deoxyribonucleosides are thymidine kinase (EC 2.7.1.21), (which also phosphorylates deoxyuridine) and deoxycytidine kinase (EC 2.7.1.74). This salvage pathway is well characterized in bacteria [PMID 402352], mammals [PMID 7494863], and plants [PMID 22897443]. Mammalian cells contain both of these kinases. In humans deoxycytidine kinase is encoded by the DCK gene, while two isozymes, encoded by TK1 and TK2, catalyze thymidine kinase activity [PMID 6281270, 8380161]. Arabidopsis thaliana posseses two thymidine kinase genes (TK1a and TK1b), and a broad substrate range deoxynucleoside kinase encoded by a single DNK gene that can phosphorylate both 2'-deoxyuridine and 2'-deoxycytidine [PMID 22897443]. Most eubacteria also employ this salvage pathway. However, some organisms, including Escherichia coli and Salmonella enterica enterica serovar Typhi, lack the enzyme that phosphorylates deoxycytidine. The yeast Saccharomyces cerevisiae does not have any deoxyribonucleoside kinases, and thus does not possess this pathway. In addition to these two kinases, the pathway also shows how 2'-deoxycytidine can be salvaged for the synthesis of deoxythymidine nucleotides. This is enabled by deamination to 2'-deoxyuridine, followed by phosphorylation by thymidine kinase to form dUMP. The latter can be converted directly to dTMP by the action of thymidylate synthase (EC 2.1.1.45). Once formed, the monophosphates are phosphorylated further to form the triphosphates that are required for DNA synthesis. dTMP is phosphorylated to the diphosphate form by a specific dTMP kinase (EC 2.7.4.9), while dCMP is phosphorylated in eukaryotes by the bifunctional UMP/CMP kinase (EC 2.7.4.14) and in prokaryotes by a dedicated (d)CMP kinase (EC 2.7.4.25). Both diphosphates, dUDP and dCDP, are phosphorylated to the triphosphate forms by the broad-substrate range nucleoside-diphosphate kinase (EC 2.7.4.6).

Reactions in order:
[pyrimidine deoxyribonucleosides salvage]
1. H+ + H2O + 2'-deoxycytidine => 2'-deoxyuridine + ammonium (EC 3.5.4.5; CYTIDEAM-RXN)
   enzyme: cytidine deaminase [Arabidopsis thaliana], encoded by AT2G19570
   enzyme: deoxycytidine deaminase [Arabidopsis thaliana], encoded by AT2G19570; evidence: PMID 10024464, 10469156. Note: The Arabidopsis cytidine deaminase (CDA) is a homodimer, containing one zinc atom per subunit. It is a typical cytidine deaminase. The heterologously expressed protein was shown to deaminate cytidine and deoxycytidine, and was competitively inhibited by cytosine-containing compounds. The Arabidopsis enzyme shows higher sequence similarity to the E. coli enzyme than to the other known CDAs of eukaryotes. Unlike the mammalian CDAs, the Arabidopsis enzyme was shown not capable of binding RNAs. It did not show any RNA editing activities (C to U editing) in vitro.
2. 2'-deoxyuridine + ATP => H+ + dUMP + ADP (EC 2.7.1.145, 2.7.1.21; DURIDKI-RXN)
   enzyme: 2'-deoxyuridine kinase [Arabidopsis thaliana], encoded by AT1G72040; evidence: PMID 18776467, 22897443. Note: The Arabidopsis thaliana genome contains a gene (DNK) predicted to encode an enzyme similar to the mammalian deoxycytidine kinase (DCK) and the mitochondrial thymidine kinase (TK2). Sequence analysis suggests that this plant enzyme could be a "living fossil" resembling the progenitor of several related mammalian enzymes. The gene was cloned and overexpressed in Escherichia coli, and the recombinant protein was purified. While the enzyme could not phosphorylate thymidine, it could phosphorylate 2'-deoxyadenosine, 2'-deoxyguanosine, 2'-deoxycytidine, and 2'-deoxyuridine. The enzyme has a substrate range almost as broad as the insect deoxynucleoside kinase (EC 2.7.1.145). In a subsequent study the recombinant enzyme was characterized for its kinetic parameters. It was shown that the Km for 2'-deoxyuridine was much higher (561 μM) than for the other three substrates (Kms in the range 14-26 μM).
   enzyme: 2'-deoxyuridine kinase [Arabidopsis thaliana], encoded by AT5G23070; evidence: PMID 22897443. Note: The Arabidopsis thaliana genome contains two genes predicted to encode an enzyme similar to the mammalian cytosolic thymidine kinase", TK1a and TK1b. The amino acid identity between the two proteins is 62%, and the N-terminal of the TK1b protein is extended and contains a putative organelle localization signal. T-DNA insertion lines of TK1a and TK1b mutant genes had normal growth, but double mutants died at an early stage, indicating that the genes encode proteins that catalyze redundant reactions. The two genes were subcloned as glutathione S–transferase-fusions, over-expressed in Escherichia coli and purified. The two enzymes have the same substrate specificity, and phosphorylated 2'-deoxyuridine, thymidine and the antiviral drug 3'-azido-3'-deoxythymidine.
   enzyme: 2'-deoxyuridinee kinase [Arabidopsis thaliana], encoded by AT3G07800; evidence: PMID 22897443. Note: The Arabidopsis thaliana genome contains two genes predicted to encode an enzyme similar to the mammalian cytosolic thymidine kinase", TK1a and TK1b. The amino acid identity between the two proteins is 62%, and the N-terminal of the TK1b protein is extended and contains a putative organelle localization signal. T-DNA insertion lines of TK1a and TK1b mutant genes had normal growth, but double mutants died at an early stage, indicating that the genes encode proteins that catalyze redundant reactions. The two genes were subcloned as glutathione S–transferase-fusions, over-expressed in Escherichia coli and purified. The two enzymes have the same substrate specificity, and phosphorylated 2'-deoxyuridine, thymidine and the antiviral drug 3'-azido-3'-deoxythymidine.
3. a 5,10-methylenetetrahydrofolate + dUMP => dTMP + a 7,8-dihydrofolate (EC 2.1.1.45; THYMIDYLATESYN-RXN)
   enzyme: dihydrofolate reductase/thymidylate synthase [Pisum sativum], encoded by G-15526; evidence: PMID 8621617. Note: The bifunctional dihydrofolate reductase (DHFR)/thymidylate synthase (TS) was purified to apparent homogeneity from pea mitochondria, which appears to be the major subcellular location for this enzyme. The TS-catalyzed reaction produces dihydrofolate, which is the immediate substrate for the DHFR. The polypeptide consists of two domains, one harboring the DHFR activity and the other one containing the TS activity. The spatial distinction has been proved using DHFR and TS specific inhibitors which did not affect the complementary enzyme activity. The DHFR expressed almost the same activity for both mono- and pentaglutamylated substrates. In contrast, TS affinity improved significantly with the increasing number of glutamate residues attached to the substrate. The cDNA encoding the enzyme has been isolated and sequenced (see UniProt entry Q8L6F0).
   enzyme: dihydrofolate reductase/thymidylate synthase [Glycine max], encoded by DHFR-TS; evidence: PMID 7742362. Note: A cDNA clone was isolated from tissues of Glycine max. The cDNA was recombinantly expressed in E.coli, and the encoded protein has 530 amino acids. The protein has two domains, one is 30% identical to the human dihydrofolate reductase, the second domain is 60% identical to the eukaryotic thymidylate synthase. The soybean protein exists as a bifunctional enzyme.
4. thymidine + ATP => H+ + dTMP + ADP (EC 2.7.1.145, 2.7.1.21; THYKI-RXN)
   no enzyme is linked to this step in the database
5. 2'-deoxycytidine + a nucleoside triphosphate => dCMP + a nucleoside pyrophosphate + H+ (EC 2.7.1.74; DEOXYCYTIDINE-KINASE-RXN)
   enzyme: 2'-deoxycytidine kinase [Arabidopsis thaliana], encoded by AT1G72040; evidence: PMID 18776467, 22897443. Note: The Arabidopsis thaliana genome contains a gene (DNK) predicted to encode an enzyme similar to the mammalian deoxycytidine kinase (DCK) and the mitochondrial thymidine kinase (TK2). Sequence analysis suggests that this plant enzyme could be a "living fossil" resembling the progenitor of several related mammalian enzymes. The gene was cloned and overexpressed in Escherichia coli, and the recombinant protein was purified. While the enzyme could not phosphorylate thymidine, it could phosphorylate 2'-deoxyadenosine, 2'-deoxyguanosine, 2'-deoxycytidine, and 2'-deoxyuridine. The enzyme has a substrate range almost as broad as the insect deoxynucleoside kinase (EC 2.7.1.145). In a subsequent study the recombinant enzyme was characterized for its kinetic parameters. It was shown that the Km for 2'-deoxyuridine was much higher (561 μM) than for the other three substrates (Kms in the range 14-26 μM).
   follows step 1
[pyrimidine deoxyribonucleotide phosphorylation]
6. ATP + dCMP => ADP + dCDP (EC 2.7.4.25, 2.7.4.14, 2.7.4.13; RXN-7913)
   enzyme: cytidylate kinase [Arabidopsis thaliana], encoded by AT5G26667; evidence: PMID 9576794, 9784243. Note: The cDNA encoding a UMP/CMP kinase catalyzing the phosphorylation of uridine-5'-monophosphate (UMP) to form uridine-5'-diphosphate (UDP) was isolated from Arabidopsis thaliana. The enzyme expressed a comparable activity towards cytidine-5'-monophosphate (CMP) to form the corresponding diphosphate (CDP) and was therefore named UMP/CMP kinase. The data obtained fit a random Bi-Bi reaction mechanism. The molecular function was confirmed twofold, first by functional complementation of a UMP/CMP kinase deficient yeast mutant and second by characterization of the recombinant protein expressed in and purified from E. coli. Site-directed mutagenesis demonstrated the importance of the characteristic glycine-rich sequence GGPG(S/A)GK for ATP binding and enzyme catalysis.
   enzyme: dCMP kinase [Arabidopsis thaliana], encoded by AT5G26667; evidence: PMID 9576794, 9784243. Note: The cDNA encoding a UMP/CMP kinase catalyzing the phosphorylation of uridine-5'-monophosphate (UMP) to form uridine-5'-diphosphate (UDP) was isolated from Arabidopsis thaliana. The enzyme expressed a comparable activity towards cytidine-5'-monophosphate (CMP) to form the corresponding diphosphate (CDP) and was therefore named UMP/CMP kinase. The data obtained fit a random Bi-Bi reaction mechanism. The molecular function was confirmed twofold, first by functional complementation of a UMP/CMP kinase deficient yeast mutant and second by characterization of the recombinant protein expressed in and purified from E. coli. Site-directed mutagenesis demonstrated the importance of the characteristic glycine-rich sequence GGPG(S/A)GK for ATP binding and enzyme catalysis.
7. ATP + dCDP => ADP + dCTP (EC 2.7.4.6; DCDPKIN-RXN)
   enzyme: dCDP kinase [Arabidopsis thaliana], encoded by AT4G09320; evidence: PMID 15465053. Note: Nucleoside diphosphate kinase (NDPK) is a ubiquitous housekeeping enzyme that catalyzes the transfer of a γ-phosphoryl group from a nucleoside triphosphate (NTP) to a nucleoside diphosphate (NDP) via a transient phosphorylation of a conserved histidine residue. While all of the eukaryotic NDPKs are homohexamers, some of the prokaryotic enzymes are homotetramers. In plants, NDPKs are involved in responses to heat stress, UV-B light signaling, growth, reactive oxygen species signaling, and phytochrome signaling. Arabidopsis thaliana expresses four NDPKs, which have been named NDPK1, NDPK2, NDPK3 and NDPK4. The main difference among the different isoforms involves their regulation. For example. NDPK2 is activated by phytochromes, while NDPK1 is not. The NDPK1, NDPK2 and NDPK3 proteins were purified and crystalized, and the crystal structures were reported.
8. ATP + dTMP => ADP + dTDP (EC 2.7.4.12, 2.7.4.13, 2.7.4.9; DTMPKI-RXN)
   no enzyme is linked to this step in the database
9. ATP + dTDP => ADP + dTTP (EC 2.7.4.6; DTDPKIN-RXN)
   enzyme: dTDP kinase [Arabidopsis thaliana], encoded by AT4G09320; evidence: PMID 15465053. Note: Nucleoside diphosphate kinase (NDPK) is a ubiquitous housekeeping enzyme that catalyzes the transfer of a γ-phosphoryl group from a nucleoside triphosphate (NTP) to a nucleoside diphosphate (NDP) via a transient phosphorylation of a conserved histidine residue. While all of the eukaryotic NDPKs are homohexamers, some of the prokaryotic enzymes are homotetramers. In plants, NDPKs are involved in responses to heat stress, UV-B light signaling, growth, reactive oxygen species signaling, and phytochrome signaling. Arabidopsis thaliana expresses four NDPKs, which have been named NDPK1, NDPK2, NDPK3 and NDPK4. The main difference among the different isoforms involves their regulation. For example. NDPK2 is activated by phytochromes, while NDPK1 is not. The NDPK1, NDPK2 and NDPK3 proteins were purified and crystalized, and the crystal structures were reported.

Genes (8): AT2G19570, AT1G72040, AT5G23070, AT3G07800, G-15526, DHFR-TS, AT5G26667, AT4G09320
